Possible Homo sapiens genes, matched automatically to the figure's text: ATG13, LAMP2, ATG7, ATG12, UVRAG, ATG10, ATG5, ATG16L1, ATG3, BCL2, TBC1D2, MIR17, MIR630, MIR195, MIR204

Caption: Schematic representation of the core autophagy pathway and its regulation by miRNAs. Autophagy proceeds through a series of steps including induction, vesicle nucleation, membrane elongation, and autophagosome maturation into the lysosome for degradation and recycling. miRNAs regulation occurs at each dynamic step. Autophagy induction is directly and tightly controlled by the ‘nutrient sensor’ mTORC1, which under nutrient-rich condition precludes the assembly and the activation of the autophagy-initiating ULK complex comprising ULK1/2, Atg13, and FIP200 (Step 1). mTORC1 is inactivated in response to various stimuli (for instance, starvation, hypoxia), which enables the activation of the ULK complex and triggers the autophagy cascade. MiR-20a, miR106b, and miR-885-3P target ULK1/2 and suppress autophagy. Phagophore nucleation, which is confined to the phosphatidylinositol-3-phosphate (PI3P)-containing vesicles, is driven by the Beclin1-associated PI3KC3 complex (Step 2). The activity of this kinase complex is suppressed by the anti-apoptotic Bcl-2 proteins, a functional target of multiple miRNAs such as miR-182, miR-34a, miR-210, miR-205, miR-21, miR-195, miR-24-2, and miR-365-2. Beclin1 can also be targeted by miR-30a, miR-30d, miR-17-5p, miR-216a, miR-376a, and miR-365-2. In addition, UVRAG is a direct and functional target of miR-630 and miR-374a, while Atg14 being inhibited by miR-195. Autophagosome membrane elongation involves two ubiquitin-like conjugation systems: one is Atg12-Atg5 conjugation and the other is LC3-phosphatidylethanolamine (PE) conjugation, the latter of which is sequentially processed by Atg4, Atg7, and Atg3 (Step 3). Atg7 can be suppressed by miR-375 and miR-17. LC3-II levels are posttranscriptionally controlled by miR-204. Fusion of the autophagosome with the lysosome signifies the maturation stage of the autophagy pathway, a step that involves multiple membrane fusion factors and is negatively regulated by the Rubicon complex (Rubicon-UVRAG-Beclin1-PI3KC3-p150). Finally, the encapsulated contents, together with the inner membrane of the autophagosome, undergo breakdown by lysosomal hydrolases.
Paper: MicroRNAs: an emerging player in autophagy. Yongfei Yang, et al. ScienceOpen Res. 2015;2015:10.14293/S2199-1006.1.SOR-LIFE.A181CU.v1. PMC4700926, F1
Pathway figure: The core autophagy pathway and its regulation by miRNAs
